RSF1 (remodeling and spacing factor 1)
Signalling relations curated in SPIKE. Organism: Homo sapiens.

- Upstream: ATM regulates (effect not stated) RSF1 by phosphorylation [Matsuoka 2007, PMID 17525332]
- Downstream: RSF1 inhibits (-) NFKB1 by physical interaction [Huang 2004, PMID 15242768]
- Interacts with: SMARCA5 (Y2H) [PMID 12972596, 17145710, 20923775]